Possible Homo sapiens genes, matched automatically to the figure's text: SRC, STAT3, JAK2

Caption: Representative model of the MMP-2 and MMP-9 secretion induced by leptin in a cultured model for breast cancer. Leptin-dependent activation of FAK occurs via Src and an independent mechanism from the canonical ObR pathway. These kinases promote the secretion of MMPs, cell migration and invasion in cultured models for breast cancer cells.
Paper: Leptin induces cell migration and invasion in a FAK-Src-dependent manner in breast cancer cells. Juan Carlos Juárez-Cruz, et al. Endocr Connect. 2019 Nov;8(11):1539-1552. PMC6893313, F8
Pathway figure: Representative model of the MMP-2 and MMP-9 secretion induced by leptin in a cultured model for breast cancer
